SMARCD1
Organism: Homo sapiens
Identifier: Q96GM5
Protein name: SWI/SNF-related matrix-associated actin-dependent regulator of chromatin subfamily D member 1

Regulation collected from pathway and interaction resources:
1. CHFR (E3 ubiquitin-protein ligase CHFR) inhibits SMARCD1 [SIGNOR; PMID 22285184]
2. Signalling regulators without a cited paper, each acts on SMARCD1: ATM [SPIKE]
3. hsa-miR-490 targets the mRNA of SMARCD1 [miRTarBase; PMID 25503559]
4. hsa-miR-7-5p targets the mRNA of SMARCD1 [miRTarBase; PMID 26542803]
5. Binding partners, no direction known: ACTL6A [HINT, SPIKE; PMID 33961781, 34591612, 35271311, 17145710]; ANKRD49 [HuRI, IntAct; PMID 32296183]; ARID1A [HINT, SPIKE; PMID 11780067, 32001526, 33961781, 34591612, 35271311, 17145710]; CALCOCO2 [HPRD, IntAct, SPIKE; PMID 16189514, 21988832, 31515488, 17145710]; CCDC85B [HPRD, SPIKE; PMID 16189514]; CDC5L [HINT, Lit-BM-17; PMID 20467437, 21988832]; FEZ1 [HPRD, Lit-BM-17; PMID 16484223]; FOS [HPRD, SPIKE; PMID 11053448, 16189514]; KRT15 [HPRD, HuRI, IntAct, SPIKE; PMID 16189514, 32296183]; LDOC1 [HPRD, HuRI, IntAct, SPIKE; PMID 16189514, 31515488, 32296183]; MED4 [HuRI, IntAct; PMID 25416956, 32296183]; RELB [HINT, SPIKE; PMID 14743216, 33961781, 17145710]; SMARCA4 [HINT, IntAct, SPIKE, Wang; PMID 12917342, 15985610, 18303029, 32001526, 33961781, 34591612, 35271311, 35477757, 36496390, 17145710]; SMARCB1 [HINT, HuRI; PMID 30108113, 31759698, 33961781, 34591612, 35271311]; SMARCC1 [HINT, IntAct, SPIKE, Wang; PMID 12917342, 18303029, 24421395, 24434208, 33961781, 34591612, 35271311]; SMARCC2 [HINT, IntAct, SPIKE, Wang; PMID 12917342, 32001526, 33961781, 34591612, 35271311, 35477757, 36496390, 16713569]; USHBP1 [HPRD, HuRI, IntAct, SPIKE; PMID 16189514, 32296183, 16713569]; VPS37B [HuRI, IntAct; PMID 21516116, 25416956, 32296183]; WWP2 [HINT, HuRI, IntAct; PMID 33961781, 32296183]

Intercellular roles and location: intracellular